# Mutation-activated MET to PI3K signaling pathway
KEGG network element N00044, Homo sapiens
Type: Variant

[Definition]
MET* -> GAB1 -> PI3K -> PIP3 -> AKT -| BAD

[Steps]
(1) MET* activates GAB1.
(2) GAB1 activates PI3K (PIK3CA, PIK3CB, PIK3CD).
(3) PI3K leads to PIP3 (Phosphatidylinositol-3, 4, 5-trisphosphate).
(4) PIP3 activates AKT (AKT1, AKT2, AKT3).
(5) AKT inhibits BAD.

[Variants]
  4233v1 (MET*)  MET kinase domain mutation

[Metabolites]
  Phosphatidylinositol-3,4,5-trisphosphate (C05981)

[Genes]
  MET; MET proto-oncogene, receptor tyrosine kinase (GeneID 4233)
  GAB1; GRB2 associated binding protein 1 (GeneID 2549)
  PIK3CA; phosphatidylinositol-4,5-bisphosphate 3-kinase catalytic subunit alpha (GeneID 5290)
  PIK3CB; phosphatidylinositol-4,5-bisphosphate 3-kinase catalytic subunit beta (GeneID 5291)
  PIK3CD; phosphatidylinositol-4,5-bisphosphate 3-kinase catalytic subunit delta (GeneID 5293)
  AKT1; AKT serine/threonine kinase 1 (GeneID 207)
  AKT2; AKT serine/threonine kinase 2 (GeneID 208)
  AKT3; AKT serine/threonine kinase 3 (GeneID 10000)
  BAD; BCL2 associated agonist of cell death (GeneID 572)

[Network maps]
  Hepatocellular carcinoma (nt06263)
  Renal cell carcinoma (nt06264)
  PI3K signaling (cancer) (nt06214)

[Pathways]
  Hepatocellular carcinoma (hsa05225)
  Renal cell carcinoma (hsa05211)

[Diseases]
  Hepatocellular carcinoma (H00048)
  Renal cell carcinoma (H00021)

[References]
  Birchmeier C et al. Met, metastasis, motility and more. Nat Rev Mol Cell Biol 4:915-25 (2003) doi:10.1038/nrm1261
  Bardelli A et al. "Invasive-growth" signaling by the Met/HGF receptor: the hereditary renal carcinoma connection. Biochim Biophys Acta 1333:M41-51 (1997) PMID:9426201
  Breuhahn K et al. Dysregulation of growth factor signaling in human hepatocellular carcinoma. Oncogene 25:3787-800 (2006) doi:10.1038/sj.onc.1209556
  Park WS et al. Somatic mutations in the kinase domain of the Met/hepatocyte growth factor receptor gene in childhood hepatocellular carcinomas. Cancer Res 59:307-10 (1999) PMID:9927037
